Caption: Schematic models of the functions of porin proteins in mitochondrial phospholipid metabolism. Porin proteins integrate mitochondrial phospholipid metabolism through two distinct functions as follows. A, porin proteins function in the Ups1-independent CL accumulation. Porin proteins directly or indirectly interact with the MIM protein Mdm31. The interaction is prerequisite for the Ups1-independent CL accumulation pathway involving Fmp30, Mdm31, and Mdm32. The pathway is inhibited by mitochondrial PE under normal conditions, and activated under low mitochondrial PE conditions such as in ups2Δ or psd1Δ cells. 35 designates Mdm35. B, porin proteins function in the Ups1-dependent CL synthesis and Ups2-dependent PE synthesis. Porin proteins directly or indirectly interact with Mdm35 (designated as 35), and are required for the function of Mdm35 in efficient import and stabilization of Ups1 and Ups2 in the IMS (left panel). In the absence of Mdm35 (center panel) or porin proteins (right panel), the Ups1 and Ups2 levels are severely reduced because of the decreased import and the intramitochondrial proteolysis.
Paper: Porin proteins have critical functions in mitochondrial phospholipid metabolism in yeast. Non Miyata, et al. J Biol Chem. 2018 Nov 9;293(45):17593-17605. PMC6231126, F8
Pathway figure: Schematic models of the functions of porin proteins in mitochondrial phospholipid metabolism
